Data on one enzyme class from the literature (BRENDA) (part 3 of 6)
Reaction: ATP + L-lysine + tRNALys = AMP + diphosphate + L-lysyl-tRNALys

Soell, D.; Becker, H.D.; Plateau, P.; Blanquet, S.; Ibba, M. Context-dependent anticodon recognition by class I lysyl-tRNA synthetases (2000), Proc. Natl. Acad. Sci. USA, 97, 14224-14228.
Organisms: Borreliella burgdorferi, Helicobacter pylori, Methanococcus maripaludis
Reaction and mechanism: ATP + L-lysine + tRNALys = AMP + diphosphate + L-lysyl-tRNALys (bases N73, U35 and U36 play an important role in tRNA substrate recognition) [Borreliella burgdorferi]
Natural substrates and products: ATP + L-lysine + tRNALys -> AMP + L-lysyl-tRNALys + diphosphate [Helicobacter pylori, Methanococcus maripaludis, Borreliella burgdorferi]; phylogenetic comparison [Helicobacter pylori, Methanococcus maripaludis, Borreliella burgdorferi]
Substrates and products: ATP + L-lysine + tRNALys -> AMP + L-lysyl-tRNALys + diphosphate (tRNA substrate from Escherichia coli, bases N73, and U36 play an important role in tRNA substrate recognition) [Methanococcus maripaludis]; ATP + L-lysine + tRNALys -> AMP + L-lysyl-tRNALys + diphosphate (tRNA substrate from Escherichia coli, bases U35 and U36 play an important role in tRNA substrate recognition) [Helicobacter pylori]; ATP + L-lysine + tRNALysCUU -> AMP + L-lysyl-tRNALysCUU + diphosphate (anticodon variant tRNA substrate from Escherichia coli) [Borreliella burgdorferi]; ATP + L-lysine + tRNALysGUU -> AMP + L-lysyl-tRNALysGUU + diphosphate (anticodon variant tRNA substrate from Escherichia coli) [Borreliella burgdorferi]; ATP + L-lysine + tRNALysUGU -> AMP + L-lysyl-tRNALysUGU + diphosphate (anticodon variant tRNA substrate from Escherichia coli) [Borreliella burgdorferi]; ATP + L-lysine + tRNALysUUC -> AMP + L-lysyl-tRNALysUUC + diphosphate (anticodon variant tRNA substrate from Escherichia coli) [Borreliella burgdorferi]; ATP + L-lysine + tRNALysUUU -> AMP + L-lysyl-tRNALysUUU + diphosphate (anticodon variant tRNA substrate from Escherichia coli) [Borreliella burgdorferi]; ATP + L-lysine + tRNALysUUUmodified -> AMP + L-lysyl-tRNALysUUUmodified + diphosphate (anticodon variant tRNA substrate from Escherichia coli, t6 modification of base A37) [Borreliella burgdorferi]
Cofactors: ATP [Helicobacter pylori, Methanococcus maripaludis, Borreliella burgdorferi]
KM: 0.00033 mM for tRNALysGUU [Borreliella burgdorferi]; 0.0004 mM for tRNALysUUU [Borreliella burgdorferi]; 0.00056 mM for tRNALysCUU [Borreliella burgdorferi]; 0.0015 mM for tRNALysUUUmodified [Borreliella burgdorferi]; 0.0018 mM for tRNALysUGU [Borreliella burgdorferi]; 0.0028 mM for tRNALysUUC [Borreliella burgdorferi]
kcat: 0.00018 s-1 for tRNALysUUC [Borreliella burgdorferi]; 0.0004 s-1 for tRNALysUGU [Borreliella burgdorferi]; 0.0095 s-1 for tRNALysUUU [Borreliella burgdorferi]; 0.0095 s-1 for tRNALysGUU [Borreliella burgdorferi]; 0.014 s-1 for tRNALysCUU [Borreliella burgdorferi]; 0.12 s-1 for tRNALysUUUmodified [Borreliella burgdorferi]
Cloning: overexpresssion of His-tagged enzyme in Escherichia coli [Helicobacter pylori]
Purification: recombinant from overexpressing Escherichia coli [Helicobacter pylori]

Ataide, S.F.; Ibba, M. Discrimination of cognate and noncognate substrates at the active site of class II lysyl-tRNA synthetase (2004), Biochemistry, 43, 11836-11841.
Organisms: Escherichia coli
Substrates and products: ATP + L-lysine + tRNALys -> AMP + L-lysyl-tRNALys + diphosphate
Inhibitors (-): 5'-O-[N-(L-lysyl)sulfamoyl]adenosine; S-(2-aminoethyl)-L-cysteine
Ki: 0.00001 mM for 5'-O-[N-(L-lysyl)sulfamoyl]adenosine (pH 7.2, 37°C, mutant enzyme E240Q); 0.000011 mM for 5'-O-[N-(L-lysyl)sulfamoyl]adenosine (pH 7.2, 37°C, mutant enzyme E428Q); 0.000023 mM for 5'-O-[N-(L-lysyl)sulfamoyl]adenosine (pH 7.2, 37°C, mutant enzyme E278Q); 0.000028 mM for 5'-O-[N-(L-lysyl)sulfamoyl]adenosine (pH 7.2, 37°C, wild-type enzyme); 0.000029 mM for 5'-O-[N-(L-lysyl)sulfamoyl]adenosine (pH 7.2, 37°C, mutant enzyme E240D); 0.000039 mM for 5'-O-[N-(L-lysyl)sulfamoyl]adenosine (pH 7.2, 37°C, mutant enzyme N424D); 0.000041 mM for 5'-O-[N-(L-lysyl)sulfamoyl]adenosine (pH 7.2, 37°C, mutant enzyme E278D); 0.00005 mM for 5'-O-[N-(L-lysyl)sulfamoyl]adenosine (pH 7.2, 37°C, mutant enzyme F426W); 0.000055 mM for 5'-O-[N-(L-lysyl)sulfamoyl]adenosine (pH 7.2, 37°C, mutant enzyme N424Q); 0.000059 mM for 5'-O-[N-(L-lysyl)sulfamoyl]adenosine (pH 7.2, 37°C, mutant enzyme G216A); 0.000061 mM for 5'-O-[N-(L-lysyl)sulfamoyl]adenosine (pH 7.2, 37°C, mutant enzyme E428D); 0.00022 mM for 5'-O-[N-(L-lysyl)sulfamoyl]adenosine (pH 7.2, 37°C, mutant enzyme Y280S); 0.00027 mM for 5'-O-[N-(L-lysyl)sulfamoyl]adenosine (pH 7.2, 37°C, mutant enzyme Y280F); 0.0013 mM for 5'-O-[N-(L-lysyl)sulfamoyl]adenosine (pH 7.2, 37°C, mutant enzyme F426H); 0.0015 mM for S-(2-aminoethyl)-L-cysteine (pH 7.2, 37°C, mutant enzyme E428Q); 0.0031 mM for S-(2-aminoethyl)-L-cysteine (pH 7.2, 37°C, mutant enzyme E240D); 0.0039 mM for S-(2-aminoethyl)-L-cysteine (pH 7.2, 37°C, wild-type enzyme); 0.004 mM for S-(2-aminoethyl)-L-cysteine (pH 7.2, 37°C, mutant enzyme N424D); 0.005 mM for S-(2-aminoethyl)-L-cysteine (pH 7.2, 37°C, mutant enzyme E278Q); 0.0054 mM for S-(2-aminoethyl)-L-cysteine (pH 7.2, 37°C, mutant enzyme E240Q); 0.025 mM for S-(2-aminoethyl)-L-cysteine (pH 7.2, 37°C, mutant enzyme F426W); 0.034 mM for S-(2-aminoethyl)-L-cysteine (pH 7.2, 37°C, mutant enzyme E428D); 0.072 mM for S-(2-aminoethyl)-L-cysteine (pH 7.2, 37°C, mutant enzyme Y280F); 0.076 mM for S-(2-aminoethyl)-L-cysteine (pH 7.2, 37°C, mutant enzyme N424Q); 0.34 mM for S-(2-aminoethyl)-L-cysteine (pH 7.2, 37°C, mutant enzyme Y280S); 1.24 mM for S-(2-aminoethyl)-L-cysteine (pH 7.2, 37°C, mutant enzyme G216A); 1.29 mM for S-(2-aminoethyl)-L-cysteine (pH 7.2, 37°C, mutant enzyme E278D); 1.31 mM for S-(2-aminoethyl)-L-cysteine (pH 7.2, 37°C, mutant enzyme F426H)
KM: 0.0013 mM for L-lysine (pH 7.2, 37°C, mutant enzyme E428Q); 0.0014 mM for L-lysine (pH 7.2, 37°C, mutant enzyme E278Q); 0.0026 mM for L-lysine (pH 7.2, 37°C, wild-type enzyme); 0.0033 mM for L-lysine (pH 7.2, 37°C, mutant enzyme E240D); 0.0036 mM for L-lysine (pH 7.2, 37°C, mutant enzyme E240Q); 0.0052 mM for L-lysine (pH 7.2, 37°C, mutant enzyme N424D); 0.0078 mM for ATP (pH 7.2, 37°C, mutant enzyme E278Q); 0.0078 mM for ATP (pH 7.2, 37°C, mutant enzyme E428Q); 0.011 mM for ATP (pH 7.2, 37°C, mutant enzyme E240D); 0.012 mM for ATP (pH 7.2, 37°C, wild-type enzyme); 0.014 mM for ATP (pH 7.2, 37°C, mutant enzyme E240Q); 0.016 mM for ATP (pH 7.2, 37°C, mutant enzyme E278D); 0.016 mM for L-lysine (pH 7.2, 37°C, mutant enzyme F426W); 0.019 mM for ATP (pH 7.2, 37°C, mutant enzyme F426H); 0.02 mM for ATP (pH 7.2, 37°C, mutant enzyme E428D); 0.021 mM for ATP (pH 7.2, 37°C, mutant enzyme N424D); 0.022 mM for L-lysine (pH 7.2, 37°C, mutant enzyme E428D); 0.024 mM for L-lysine (pH 7.2, 37°C, mutant enzyme Y280F); 0.052 mM for L-lysine (pH 7.2, 37°C, mutant enzyme N424Q); 0.062 mM for ATP (pH 7.2, 37°C, mutant enzyme Y280F); 0.11 mM for ATP (pH 7.2, 37°C, mutant enzyme F426W); 0.114 mM for L-lysine (pH 7.2, 37°C, mutant enzyme Y280S); 0.147 mM for ATP (pH 7.2, 37°C, mutant enzyme Y280S); 0.195 mM for ATP (pH 7.2, 37°C, mutant enzyme G216A); 0.196 mM for L-lysine (pH 7.2, 37°C, mutant enzyme G216A); 0.203 mM for L-lysine (pH 7.2, 37°C, mutant enzyme F426H); 0.254 mM for L-lysine (pH 7.2, 37°C, mutant enzyme E278D); 0.83 mM for ATP (pH 7.2, 37°C, mutant enzyme N424Q)
kcat: 0.0087 s-1 for L-lysine (pH 7.2, 37°C, mutant enzyme E240Q); 0.013 s-1 for ATP (pH 7.2, 37°C, mutant enzyme E240Q); 0.015 s-1 for L-lysine (pH 7.2, 37°C, mutant enzyme E278Q); 0.017 s-1 for ATP (pH 7.2, 37°C, mutant enzyme E278Q); 0.017 s-1 for ATP (pH 7.2, 37°C, mutant enzyme E428Q); 0.02 s-1 for L-lysine (pH 7.2, 37°C, mutant enzyme E428D); 0.031 s-1 for L-lysine (pH 7.2, 37°C, mutant enzyme Y280F); 0.054 s-1 for ATP (pH 7.2, 37°C, mutant enzyme E278D); 0.086 s-1 for L-lysine (pH 7.2, 37°C, mutant enzyme E240D); 0.14 s-1 for ATP (pH 7.2, 37°C, mutant enzyme E240D); 0.16 s-1 for L-lysine (pH 7.2, 37°C, mutant enzyme E278D); 0.17 s-1 for ATP (pH 7.2, 37°C, mutant enzyme Y280F); 0.35 s-1 for ATP (pH 7.2, 37°C, mutant enzyme Y280S); 0.6 s-1 for L-lysine (pH 7.2, 37°C, mutant enzyme F426W); 0.65 s-1 for L-lysine (pH 7.2, 37°C, mutant enzyme N424Q); 0.67 s-1 for ATP (pH 7.2, 37°C, mutant enzyme F426H); 0.8 s-1 for ATP (pH 7.2, 37°C, mutant enzyme G216A); 1 s-1 for ATP (pH 7.2, 37°C, mutant enzyme E428D); 1 s-1 for L-lysine (pH 7.2, 37°C, mutant enzyme E428D); 1 s-1 for ATP (pH 7.2, 37°C, mutant enzyme N424D); 1.6 s-1 for L-lysine (pH 7.2, 37°C, mutant enzyme N424D); 1.6 s-1 for L-lysine (pH 7.2, 37°C, mutant enzyme Y280S); 1.8 s-1 for L-lysine (pH 7.2, 37°C, wild-type enzyme); 2.2 s-1 for ATP (pH 7.2, 37°C, mutant enzyme N424Q); 2.4 s-1 for L-lysine (pH 7.2, 37°C, mutant enzyme F426H); 2.4 s-1 for ATP (pH 7.2, 37°C, mutant enzyme F426W); 3.4 s-1 for ATP (pH 7.2, 37°C, wild-type enzyme); 3.4 s-1 for L-lysine (pH 7.2, 37°C, mutant enzyme G216A)
Variants: E240D (1.2fold increase in Km-value for Lys, 21fold decrease in turnover number for Lys, Km-value for ATP is nearly identical to wild-type value, 24fold decrease in turnover number for ATP); E240Q (1.4fold increase in Km-value for Lys, 207fold decrease in turnover number for Lys, 1.2fold increase in Km-value for ATP, 261fold decrease in turnover number for ATP); E278D (98fold increase in Km-value for Lys, 11fold decrease in turnover number for Lys, 1.3fold increase in Km-value for ATP, 63fold decrease in turnover number for ATP); E278Q (1.9fold decrease in Km-value for Lys, 120fold decrease in turnover number for Lys, 1.5fold decrease in Km-value for ATP, 200fold decrease in turnover number for ATP); E428D (8.5fold increase in Km-value for Lys, 1.8fold decrease in turnover number for Lys, 1.7fold increase in Km-value for ATP, 3.4fold decrease in turnover number for ATP); E428Q (2fold decrease in Km-value for Lys, 9fold decrease in turnover number for Lys, 1.5fold decrease in Km-value for ATP, 200fold decrease in turnover number for ATP); F426H (78fold increase in Km-value for Lys, 1.3fold decrease in turnover number for Lys, 1.6fold increase in Km-value for ATP, 5fold decrease in turnover number for ATP); F426W (6.2fold increase in Km-value for Lys, 3fold decrease in turnover number for Lys, 9.2fold increase in Km-value for ATP, 1.4fold decrease in turnover number for ATP); G216A (75fold increase in Km-value for Lys, 1.9fold increase in turnover number for Lys, 16fold increase in Km-value for ATP, 4.25fold decrease in turnover number for ATP); N424D (2fold increase in Km-value for Lys, 1.1fold decrease in turnover number for Lys, 1.8fold increase in Km-value for ATP, 3.4fold decrease in turnover number for ATP); N424Q (20fold increase in Km-value for Lys, 2.8fold decrease in turnover number for Lys, 69fold increase in Km-value for ATP, 1.5fold decrease in turnover number for ATP); Y280F (9.2fold increase in Km-value for Lys, 58fold decrease in turnover number for Lys, 5.2fold increase in Km-value for ATP, 20fold decrease in turnover number for ATP); Y280S (44fold increase in Km-value for Lys, 1.1fold decrease in turnover number for Lys, 3.9fold increase in Km-value for ATP, 9.7fold decrease in turnover number for ATP)
Cloning: wild-type and mutant enzymes, expression in Escherichia coli BL21(DE3)

Ambrogelly, A.; Frugier, M.; Ibba, M.; Soll, D.; Giege, R. Transfer RNA recognition by class I lysyl-tRNA synthetase from the Lyme disease pathogen Borrelia burgdorferi (2005), FEBS Lett., 579, 2629-2634.
Organisms: Borreliella burgdorferi
Substrates and products: ATP + L-lysine + tRNALys -> AMP + L-lysyl-tRNALys + diphosphate (activity with tRNALys variants, transfer RNA recognition)
KM: Km-values of tRNALys variants; 0.002 mM for tRNALys
kcat: turnover numbers of tRNALys variants; 0.34 s-1 for tRNALys (wild-type tRNALys)

Lee, Y.N.; Nechushtan, H.; Figov, N.; Razin, E. The function of lysyl-tRNA synthetase and Ap4A as signaling regulators of MITF activity in FcepsilonRI-activated mast cells (2004), Immunity, 20, 145-151.
Organisms: Homo sapiens
Substrates and products: ATP + L-lysine + tRNALys -> AMP + L-lysyl-tRNALys + diphosphate (LysRS plays a key role via Ap4A as an important signaling molecule in transcriptional activity of microphthalmia transcription factor)
Source tissue: mast cell (FcepsilonRI-activated)

Guo, F.; Gabor, J.; Cen, S.; Hu, K.; Mouland, A.J.; Kleiman, L. Inhibition of cellular HIV-1 protease activity by lysyl-tRNA synthetase (2005), J. Biol. Chem., 280, 26018-26023.
Organisms: Homo sapiens
Natural substrates and products: ATP + L-lysine + tRNALys -> AMP + L-lysyl-tRNALys + diphosphate (during early assembly of human immunodeficiency virus type 1, an assembly complex is formed, the components of which include genomic RNA, Gag, Gag-Pol, tRNALys, and lysyl tRNA synthetase. Directly increasing or decreasing cellular expression of LysRS results in corresponding changes in viral infectivity and in the viral concentrations of LysRS, tRNALys, and reverse transcriptase. Overexpression of LysRS in the cell reduces viral protease activity)
Substrates and products: ATP + L-lysine + tRNALys -> AMP + L-lysyl-tRNALys + diphosphate
Source tissue: HEK-293T cell (infected with HIV-1, during early assembly of human immunodeficiency virus type 1, an assembly complex is formed, the components of which include genomic RNA, Gag, Gag-Pol, tRNALys, and lysyl tRNA synthetase. Directly increasing or decreasing cellular expression of LysRS results in corresponding changes in viral infectivity and in the viral concentrations of LysRS, tRNALys, and reverse transcriptase. Overexpression of LysRS in the cell reduces viral protease activity)

Cen, S.; Javanbakht, H.; Niu, M.; Kleiman, L. Ability of wild-type and mutant lysyl-tRNA synthetase to facilitate tRNA(Lys) incorporation into human immunodeficiency virus type 1 (2004), J. Virol., 78, 1595-1601.
Organisms: Homo sapiens
Substrates and products: ATP + L-lysine + tRNALys -> AMP + L-lysyl-tRNALys + diphosphate
Variants: DELTA1-65 (mutant enzyme binds poorly to tRNALys, but does not increase tRNALys packaging into HIV-1 viruses); DELTA452-597 (mutant enzyme binds to but does not aminoacylate tRNALys, still facilitates an increase in tRNALys packaging into virions)
Cloning: COS7 cells are cotransfected with a plasmid containing HIV-1 proviral DNA and a plasmid containing cDNA coding for either full-length human LysRS or a truncated LysRS variant in which the N-terminal 65 amino acids have been deleted (DELTA1-65 LysRS). N-terminally truncated LysRS, which binds poorly to tRNALys, does not increase tRNALys packaging into viruses, while C-terminally truncated LysRS (DELTA452-597), which binds to but does not aminoacylate tRNALys, still facilitates an increase in tRNALys packaging into virions

Halwani, R.; Cen, S.; Javanbakht, H.; Saadatmand, J.; Kim, S.; Shiba, K.; Kleiman, L. Cellular distribution of Lysyl-tRNA synthetase and its interaction with Gag during human immunodeficiency virus type 1 assembly (2004), J. Virol., 78, 7553-7564.
Organisms: Homo sapiens
Natural substrates and products: ATP + L-lysine + tRNALys -> AMP + L-lysyl-tRNALys + diphosphate (enzyme facilitates the selective packaging of tRNA3 Lys. Newly synthesized LysRS is associated with Gag protein after a 10 minute pulse with [35 S]cysteine/methionine. Incorporation of LysRS into HIV-1 is very sensitive to the inhibition of new synthesis of LysRS)
Substrates and products: ATP + L-lysine + tRNALys -> AMP + L-lysyl-tRNALys + diphosphate
Localisation: cytoplasm (of HIV-1-producing 293FT cells); mitochondrion (of HIV-1-producing 293FT cells); nucleus (of HIV-1-producing 293FT cells); plasma membrane (associated with plasma membrane of HIV-1-producing 293FT cells)
Source tissue: 293FT cell (HIV-1 producing)

Park, S.G.; Kim, H.J.; Min, Y.H.; Choi, E.C.; Shin, Y.K.; Park, B.J.; Lee, S.W.; Kim, S. Human lysyl-tRNA synthetase is secreted to trigger proinflammatory response (2005), Proc. Natl. Acad. Sci. USA, 102, 6356-6361.
Organisms: Homo sapiens
Natural substrates and products: ATP + L-lysine + tRNALys -> AMP + L-lysyl-tRNALys + diphosphate (the enzyme is secreted to trigger proinflammatory response. TNF-alpha induces secretion of lysyl-tRNA synthetase. The secreted enzyme binds to macrophages and peripheral blood mononuclear cell to enhance the TNF-alpha production and their migration. The mitogen-activated protein kinases, extracellular signal-regulated kinase, p38 mitogen-activated protein kinase and inhibitory protein Galphai are involved in the signal transduction triggered by lysyl-tRNA synthetase. Lysyl-tRNA synthetase may work as a signaling molecule, inducing immune response through the activation of monocyte/macrophages)
Substrates and products: ATP + L-lysine + tRNALys -> AMP + L-lysyl-tRNALys + diphosphate
Source tissue: HEK-293 cell
Cloning: overexpression in Escherichia coli

Sissler, M.; Helm, M.; Frugier, M.; Giege, R.; Florentz, C. Aminoacylation properties of pathology-related human mitochondrial tRNA(Lys) variants (2004), RNA, 10, 841-853.
Organisms: Homo sapiens
Substrates and products: ATP + L-lysine + tRNALys -> AMP + L-lysyl-tRNALys + diphosphate (pathology-related human mitochondrial tRNA(Lys) variants as substrates. G8313A or G8328A mutations in tRNA(Lys) lead to drastic decreases (500fold to 7000fold) in lysylation efficiency. Mutations in tRNA(Lys) that have no effect on aminoacylation: A8296G, U8316G, G8342A, U8356C, U8362G, G8363A)
Localisation: cytosol

Francin, M.; Mirande, M. Identity elements for specific aminoacylation of a tRNA by mammalian lysyl-tRNA synthetase bearing a nonspecific tRNA-interacting factor (2006), Biochemistry, 45, 10153-10160.
Organisms: Mesocricetus auratus
Substrates and products: ATP + L-lysine + tRNALys -> AMP + L-lysyl-tRNALys + diphosphate
Cofactors: ATP
Cloning: expressed in yeast

Wang, S.; Praetorius-Ibba, M.; Ataide, S.F.; Roy, H.; Ibba, M. Discrimination of cognate and noncognate substrates at the active site of class I lysyl-tRNA synthetase (2006), Biochemistry, 45, 3646-3652.
Organisms: Borreliella burgdorferi
Substrates and products: ATP + L-lysine + tRNALysUUU -> AMP + L-lysyl-tRNALysUUU + diphosphate
Cofactors: ATP
Inhibitors (-): S-(2-aminoethyl)-L-cysteine (competitive inhibitor)
Ki: 2.9 mM for S-(2-aminoethyl)-L-cysteine (mutant enzyme H242L); 3.6 mM for S-(2-aminoethyl)-L-cysteine (wild type enzyme); 8.5 mM for S-(2-aminoethyl)-L-cysteine (mutant enzyme H242A); 11 mM for S-(2-aminoethyl)-L-cysteine (mutant enzyme W220L); 11.8 mM for S-(2-aminoethyl)-L-cysteine (mutant enzyme G29A); 17 mM for S-(2-aminoethyl)-L-cysteine (mutant enzyme W220Y); 19 mM for S-(2-aminoethyl)-L-cysteine (mutant enzyme W220A)
KM: 0.18 mM for L-lysine (mutant enzyme H242L); 0.23 mM for L-lysine (wild type enzyme); 0.33 mM for L-lysine (mutant enzyme W220A); 0.4 mM for L-lysine (mutant enzyme Y269F); 0.76 mM for L-lysine (mutant enzyme T31S); 0.83 mM for tRNALysUUU (mutant enzyme Y269F); 1 mM for tRNALysUUU (mutant enzyme H242A); 1.1 mM for tRNALysUUU (mutant enzyme W220L); 1.1 mM for tRNALysUUU (mutant enzyme Y269S); 1.2 mM for tRNALysUUU (mutant enzyme W220Y); 1.3 mM for ATP (wild type enzyme); 1.3 mM for tRNALysUUU (mutant enzyme H242L); 1.6 mM for ATP (mutant enzyme Y269F); 1.7 mM for ATP (mutant enzyme T31S); 2 mM for tRNALysUUU (wild type enzyme); 2.1 mM for tRNALysUUU (mutant enzyme T31G); 2.1 mM for tRNALysUUU (mutant enzyme T31S); 2.5 mM for tRNALysUUU (mutant enzyme W220A); 2.8 mM for L-lysine (mutant enzyme Y269S); 3.3 mM for L-lysine (mutant enzyme H242A); 3.3 mM for L-lysine (mutant enzyme W220L); 4.4 mM for L-lysine (mutant enzyme T31G); 4.7 mM for L-lysine (mutant enzyme W220Y); 5.1 mM for tRNALysUUU (mutant enzyme G29A); 6.3 mM for L-lysine (mutant enzyme G29A); 6.9 mM for ATP (mutant enzyme Y269S); 9.5 mM for ATP (mutant enzyme T31G)
kcat: 0.00012 s-1 for L-lysine (mutant enzyme H242A); 0.00012 s-1 for tRNALysUUU (mutant enzyme W220L); 0.00013 s-1 for tRNALysUUU (mutant enzyme H242A); 0.00017 s-1 for L-lysine (mutant enzyme W220L); 0.00051 s-1 for ATP (mutant enzyme Y269S); 0.00056 s-1 for tRNALysUUU (mutant enzyme W220A); 0.00075 s-1 for L-lysine (mutant enzyme W220A); 0.0011 s-1 for ATP (mutant enzyme T31G); 0.0023 s-1 for tRNALysUUU (mutant enzyme Y269S); 0.0026 s-1 for L-lysine (mutant enzyme Y269S); 0.0046 s-1 for L-lysine (mutant enzyme T31G); 0.005 s-1 for tRNALysUUU (mutant enzyme T31G); 0.017 s-1 for ATP (mutant enzyme Y269F); 0.099 s-1 for L-lysine (mutant enzyme Y269F); 0.13 s-1 for L-lysine (mutant enzyme W220Y); 0.14 s-1 for tRNALysUUU (mutant enzyme Y269F); 0.23 s-1 for tRNALysUUU (mutant enzyme W220Y); 0.29 s-1 for L-lysine (mutant enzyme H242L); 0.29 s-1 for tRNALysUUU (mutant enzyme H242L); 0.33 s-1 for tRNALysUUU (wild type enzyme); 0.34 s-1 for L-lysine (wild type enzyme); 0.45 s-1 for L-lysine (mutant enzyme G29A); 0.53 s-1 for L-lysine (mutant enzyme T31S); 0.57 s-1 for ATP (wild type enzyme); 0.59 s-1 for tRNALysUUU (mutant enzyme G29A); 0.68 s-1 for tRNALysUUU (mutant enzyme T31S); 1.7 s-1 for ATP (mutant enzyme T31S)
Variants: E43I (significant decrease of catalytic activity compared to the wild type enzyme); E43Q (significant decrease of catalytic activity compared to the wild type enzyme); G29A (significant decrease of catalytic activity compared to the wild type enzyme); H242A (significant decrease of catalytic activity compared to the wild type enzyme); H242L (shows almost no change in the catalytic activity compared to the wild type enzyme); H242W (significant decrease of catalytic activity compared to the wild type enzyme); T31G (significant decrease of catalytic activity compared to the wild type enzyme); T31S (shows almost no change in the catalytic activity compared to the wild type enzyme); W220A (significant decrease of catalytic activity compared to the wild type enzyme); W220L (significant decrease of catalytic activity compared to the wild type enzyme); W220Y (significant decrease of catalytic activity compared to the wild type enzyme); Y269F (6fold drop in the catalytic efficiency compared to the wild type enzyme); Y269S (significant decrease of catalytic activity compared to the wild type enzyme)
Cloning: expressed in Escherichia coli BL21(DE3) cells
Purification: nickel affinity column chromatography Superose 6 column chromatography

Levengood, J.D.; Roy, H.; Ishitani, R.; Soell, D.; Nureki, O.; Ibba, M. Anticodon recognition and discrimination by the alpha-helix cage domain of class I lysyl-tRNA synthetase (2007), Biochemistry, 46, 11033-11038.
Organisms: Pyrococcus horikoshii
Substrates and products: ATP + L-lysine + tRNALysCUU -> AMP + L-lysyl-tRNALysCUU + diphosphate; ATP + L-lysine + tRNALysGUU -> AMP + L-lysyl-tRNALysGUU + diphosphate; ATP + L-lysine + tRNALysUCU -> AMP + L-lysyl-tRNALysUCU + diphosphate; ATP + L-lysine + tRNALysUGU -> AMP + L-lysyl-tRNALysUGU + diphosphate; ATP + L-lysine + tRNALysUUC -> AMP + L-lysyl-tRNALysUUC + diphosphate; ATP + L-lysine + tRNALysUUG -> AMP + L-lysyl-tRNALysUUG + diphosphate; ATP + L-lysine + tRNALysUUU -> AMP + L-lysyl-tRNALysUUU + diphosphate
Cofactors: ATP
KM: 0.87 mM for tRNALysUUU (wild type enzyme, at 37°C in 100 mM HEPES (pH 7.2), 25 mM KCl, 10 mM MgCl2, 4 mM dithiothreitol, and 5 mM ATP); 1.4 mM for tRNALysCUU (wild type enzyme, at 37°C in 100 mM HEPES (pH 7.2), 25 mM KCl, 10 mM MgCl2, 4 mM dithiothreitol, and 5 mM ATP); 1.5 mM for tRNALysGUU (wild type enzyme, at 37°C in 100 mM HEPES (pH 7.2), 25 mM KCl, 10 mM MgCl2, 4 mM dithiothreitol, and 5 mM ATP)
kcat: 0.043 s-1 for tRNALysGUU (wild type enzyme, at 37°C in 100 mM HEPES (pH 7.2), 25 mM KCl, 10 mM MgCl2, 4 mM dithiothreitol, and 5 mM ATP); 0.062 s-1 for tRNALysCUU (wild type enzyme, at 37°C in 100 mM HEPES (pH 7.2), 25 mM KCl, 10 mM MgCl2, 4 mM dithiothreitol, and 5 mM ATP); 0.44 s-1 for tRNALysUUU (wild type enzyme, at 37°C in 100 mM HEPES (pH 7.2), 25 mM KCl, 10 mM MgCl2, 4 mM dithiothreitol, and 5 mM ATP)
Variants: Y491E (exhibits significant improvement compared to the wild type in aminoacylation of a tRNALysUUG)
Cloning: expressed in Escherichia coli BL21(DE3+ RPC) cells
Purification: MonoQ 5/5 column chromatography and Superose 12 gel filtration

Rao, V.R.; Ramanjeneyulu, R.; Rao, D.M.; Kumar, C.S. Comparative modeling of class 1 lysyl tRNA synthetase from Treponema pallidum (2006), Bioinformation, 1, 81-82.
Organisms: Treponema pallidum

Shaul, S.; Nussinov, R.; Pupko, T. Paths of lateral gene transfer of lysyl-aminoacyl-tRNA synthetases with a unique evolutionary transition stage of prokaryotes coding for class I and II varieties by the same organisms (2006), BMC Evol. Biol., 6, 22.
Organisms: Aeropyrum pernix, Agrobacterium tumefaciens, Borreliella burgdorferi, Brucella melitensis, Brucella suis, Caulobacter vibrioides, Cenarchaeum symbiosum, Cereibacter sphaeroides, Magnetospirillum magnetotacticum, Mesorhizobium loti, Methanosarcina acetivorans, Methanosarcina barkeri, Methanosarcina mazei, Mycobacterium leprae, Mycobacterium tuberculosis, Novosphingobium aromaticivorans, Pyrobaculum aerophilum, Rhodopseudomonas palustris, Rickettsia conorii, Rickettsia prowazekii, Saccharolobus solfataricus, Sinorhizobium meliloti, Streptomyces avermitilis, Streptomyces coelicolor, Treponema denticola, Treponema pallidum, Wolbachia sp.

Wright, M.; Boonyalai, N.; Tanner, J.A.; Hindley, A.D.; Miller, A.D. The duality of LysU, a catalyst for both Ap4A and Ap3A formation (2006), FEBS J., 273, 3534-3544.
Organisms: Escherichia coli
Substrates and products: ATP + ATP -> diadenosine 5',5''-P1,P4-tetraphosphate + diphosphate; ATP + ATP -> diadenosine 5',5''-P1,P3-triphosphate + ?; ATP + L-lysine + tRNALys -> AMP + L-lysyl-tRNALys + diphosphate
Cofactors: ATP
Metals and ions: Mg2+; Zn2+

Kaminska, M.; Francin, M.; Shalak, V.; Mirande, M. Role of HIV-1 Vpr-induced apoptosis on the release of mitochondrial lysyl-tRNA synthetase (2007), FEBS Lett., 581, 3105-3110.
Organisms: Homo sapiens
Substrates and products: ATP + L-lysine + tRNALys -> AMP + L-lysyl-tRNALys + diphosphate
Cofactors: ATP
Localisation: mitochondrion
Source tissue: HeLa cell

Fukunaga, J.; Yokogawa, T.; Ohno, S.; Nishikawa, K. Misacylation of yeast amber suppressor tRNA(Tyr) by E. coli lysyl-tRNA synthetase and its effective repression by genetic engineering of the tRNA sequence (2006), J. Biochem., 139, 689-696.
Organisms: Escherichia coli
Substrates and products: ATP + L-lysine + tRNALysCUU -> AMP + L-lysyl-tRNALysCUU + diphosphate; ATP + L-lysine + tRNALysUUU -> AMP + L-lysyl-tRNALysUUU + diphosphate; ATP + L-lysine + tRNATyrCUA -> AMP + L-lysyl-tRNATyrCUA + diphosphate (has a weak activity to tRNATyrCUA with L-lysine)
Cofactors: ATP
KM: 0.00145 mM for tRNATyrCUA
kcat: 0.013 s-1 for tRNATyrCUA

Kovaleski, B.J.; Kennedy, R.; Hong, M.K.; Datta, S.A.; Kleiman, L.; Rein, A.; Musier-Forsyth, K. In vitro characterization of the interaction between HIV-1 Gag and human lysyl-tRNA synthetase (2006), J. Biol. Chem., 281, 19449-19456.
Organisms: Homo sapiens
Substrates and products: ATP + L-lysine + tRNALys -> AMP + L-lysyl-tRNALys + diphosphate
Cofactors: ATP

Chou, T.F.; Tikh, I.B.; Horta, B.A.; Ghosh, B.; De Alencastro, R.B.; Wagner, C.R. Engineered monomeric human histidine triad nucleotide-binding protein 1 hydrolyzes fluorogenic acyl-adenylate and lysyl-tRNA synthetase-generated lysyl-adenylate (2007), J. Biol. Chem., 282, 15137-15147.
Organisms: Homo sapiens
Substrates and products: ATP + L-lysine + tRNALys -> AMP + L-lysyl-tRNALys + diphosphate
Cofactors: ATP

Kovaleski, B.J.; Kennedy, R.; Khorchid, A.; Kleiman, L.; Matsuo, H.; Musier-Forsyth, K. Critical role of helix 4 of HIV-1 capsid C-terminal domain in interactions with human lysyl-tRNA synthetase (2007), J. Biol. Chem., 282, 32274-32279.
Organisms: Homo sapiens
Substrates and products: ATP + L-lysine + tRNALys -> AMP + L-lysyl-tRNALys + diphosphate
Cofactors: ATP
Subunits: homodimer

Praetorius-Ibba, M.; Hausmann, C.D.; Paras, M.; Rogers, T.E.; Ibba, M. Functional association between three archaeal aminoacyl-tRNA synthetases (2007), J. Biol. Chem., 282, 3680-3687.
Organisms: Methanothermobacter thermautotrophicus
Substrates and products: ATP + L-lysine + tRNALys -> AMP + L-lysyl-tRNALys + diphosphate
Cofactors: ATP
KM: 0.00074 mM for tRNALys (at 25°C, in 250 mM KCl, 100 mM HEPES, pH 7.5, 10 mM dithiothreitol, 10 mM MgCl2, 0.05 mg/ml bovine serum albumin); 0.0066 mM for L-lysine (at 25°C, in 250 mM KCl, 100 mM HEPES, pH 7.5, 10 mM dithiothreitol, 10 mM MgCl2, 0.05 mg/ml bovine serum albumin)
kcat: 0.0143 s-1 for L-lysine (at 25°C, in 250 mM KCl, 100 mM HEPES, pH 7.5, 10 mM dithiothreitol, 10 mM MgCl2, 0.05 mg/ml bovine serum albumin)
Cloning: expressed in Escherichia coli
Purification: Sephacryl S300 26/60 column chromatography and HiPrep 16/10 Q Sepharose FF column chromatography

Enzyme: EC 6.1.1.6: lysine-tRNA ligase.
Soell 2000, Protein: recombinant purified bacterial class I enzyme [Borreliella burgdorferi]; gene lysS, class II enzyme [Helicobacter pylori]; recombinant purified archaeal class I enzyme [Methanococcus maripaludis]
Soell 2000, Names used: L-Lysine-transfer RNA ligase [Helicobacter pylori, Methanococcus maripaludis, Borreliella burgdorferi]; Lysine translase [Helicobacter pylori, Methanococcus maripaludis, Borreliella burgdorferi]; Lysine--tRNA ligase [Helicobacter pylori, Methanococcus maripaludis, Borreliella burgdorferi]; Lysine-tRNA synthetase [Helicobacter pylori, Methanococcus maripaludis, Borreliella burgdorferi]; LysRS [Helicobacter pylori, Methanococcus maripaludis, Borreliella burgdorferi]; Lysyl-transfer ribonucleate synthetase [Helicobacter pylori, Methanococcus maripaludis, Borreliella burgdorferi]; Lysyl-transfer RNA synthetase [Helicobacter pylori, Methanococcus maripaludis, Borreliella burgdorferi]; Lysyl-tRNA synthetase [Helicobacter pylori, Methanococcus maripaludis, Borreliella burgdorferi]; Synthetase, lysyl-transfer ribonucleate [Helicobacter pylori, Methanococcus maripaludis, Borreliella burgdorferi]
Ataide 2004, Names used: class II lysyl-tRNA synthetase
Ambrogelly 2005, Names used: class I lysyl-tRNA synthetase; LysRS
Lee 2004, Names used: LysRS
Guo 2005, Names used: Lysyl-tRNA synthetase
Francin 2006, Names used: LysRS; Lysyl-tRNA synthetase
Wang 2006a, Names used: class I lysyl-tRNA synthetase; LysRS1
Levengood 2007, Names used: class I lysyl-tRNA synthetase; LysRS1
Rao 2006, Protein: lysS (O83650)
Rao 2006, Names used: class 1 lysyl tRNA synthetase
Shaul 2006, Names used: lysine aminoacyl-tRNA synthetase [Methanosarcina barkeri, Sinorhizobium meliloti, Cereibacter sphaeroides, Rhodopseudomonas palustris, Mycobacterium leprae, Mycobacterium tuberculosis, Streptomyces coelicolor, Saccharolobus solfataricus, Caulobacter vibrioides, Agrobacterium tumefaciens, Mesorhizobium loti, Treponema denticola, Treponema pallidum, Streptomyces avermitilis, Rickettsia prowazekii, Methanosarcina mazei, Borreliella burgdorferi, Pyrobaculum aerophilum, Aeropyrum pernix, Magnetospirillum magnetotacticum, Cenarchaeum symbiosum, Rickettsia conorii, Novosphingobium aromaticivorans, Methanosarcina acetivorans, Brucella melitensis, Wolbachia sp., Brucella suis]; LysRS1 [Methanosarcina barkeri, Cereibacter sphaeroides, Rhodopseudomonas palustris, Streptomyces coelicolor, Caulobacter vibrioides, Mesorhizobium loti, Treponema denticola, Treponema pallidum, Streptomyces avermitilis, Rickettsia prowazekii, Methanosarcina mazei, Borreliella burgdorferi, Aeropyrum pernix, Magnetospirillum magnetotacticum, Cenarchaeum symbiosum, Rickettsia conorii, Novosphingobium aromaticivorans, Methanosarcina acetivorans, Brucella melitensis, Wolbachia sp., Brucella suis]; LysRS2 [Methanosarcina barkeri, Sinorhizobium meliloti, Mycobacterium leprae, Mycobacterium tuberculosis, Saccharolobus solfataricus, Agrobacterium tumefaciens, Treponema pallidum, Methanosarcina mazei, Pyrobaculum aerophilum, Methanosarcina acetivorans]
Wright 2006, Names used: LysU; Lysyl-tRNA synthetase
Kaminska 2007a, Names used: LysRS; Lysyl-tRNA synthetase
Fukunaga 2006a, Names used: LysRS; Lysyl-tRNA synthetase
Kovaleski 2006, Names used: LysRS; Lysyl-tRNA synthetase
Chou 2007a, Names used: LysRS; Lysyl-tRNA synthetase
Kovaleski 2007, Names used: LysRS; Lysyl-tRNA synthetase
Praetorius-Ibba 2007, Names used: LysRS1; Lysyl-tRNA synthetase